CIN85-CBL-SH3GL2 complex

Organism: Homo sapiens

Subunits:
E3 ubiquitin-protein ligase CBL (CBL, UniProt P22681), EC 6.3.2.-. Participates in signal transduction in hematopoietic cells. Adapter protein that functions as a negative regulator of many signaling pathways that start from receptors at the cell surface. Acts as an E3 ubiquitin-protein ligase, which accepts ubiquitin from specific E2 ubiquitin-conjugating enzymes, and then transfers it to substrates promoting their degradation by the proteasome. Recognizes activated receptor tyrosine kinases, including PDGFA, EGF and CSF1, and terminates signaling
Endophilin-A1 (SH3GL2, UniProt Q99962). Implicated in synaptic vesicle endocytosis. May recruit other proteins to membranes with high curvature.
SH3 domain-containing kinase-binding protein 1 (SH3KBP1, UniProt Q96B97). Adapter protein involved in regulating diverse signal transduction pathways. Involved in the regulation of endocytosis and lysosomal degradation of ligand-induced receptor tyrosine kinases, including EGFR and MET/hepatocyte growth factor receptor, through a association with CBL and endophilins. The association with CBL, and thus the receptor internalization, may inhibited by an interaction with PDCD6IP and/or SPRY2. Involved in regulation of ligand-dependent endocytosis of the IgE receptor. Attenuates phosphatidylinositol 3-kinase activity by interaction with its regulatory subunit (By similarity). May be involved in regulation of cell adhesion; promotes the interaction between TTK2B and PDCD6IP. May be involved in the regulation of cellular stress response via the MAPK pathways through its interaction with MAP3K4. Is involved in modulation of tumor necrosis factor mediated apoptosis. Plays a role in the regulation of cell morphology and cytoskeletal organization. Required in the control of cell shape and migration.